Reaction: S-adenosyl-L-homocysteine + 8-demethyl-8-(2-O-methyl-alpha-L-rhamnosyl)-tetracenomycin C + H(+) = S-adenosyl-L-methionine + 8-demethyl-8-alpha-L-rhamnosyl-tetracenomycin C
Mass and charge balanced.

The same reaction in each source database:
- ModelSEED: S-Adenosyl-L-methionine + 8-demethyl-8-alpha-L-rhamnosyl-tetracenomycin C = S-Adenosyl-homocysteine + H+ + 8-demethyl-8-(2-O-methyl-alpha-L-rhamnosyl)-tetracenomycin C

Names: 8-demethyl-8-alpha-L-rhamnosyl tetracenomycin-C 2'-O-methyltransferase
EC numbers: 2.1.1.305 (8-demethyl-8-alpha-L-rhamnosyl tetracenomycin-C 2'-O-methyltransferase)
Source identifiers: ModelSEED rxn43223
MetaNetX MNXR196404
